2-hydroxyhexadecanoic acid
Rattus norvegicus, Comparative Toxicogenomics Database, MeSH C024707

Effects on cell and tissue processes:
- [Saccharin affects lipid metabolic process] which results in increased abundance of 2-hydroxyhexadecanoic acid, in Feces (PMID 35588986)
